Curated chemical-gene interactions, Comparative Toxicogenomics Database
Organism: organism not stated

Interactions in context:
- the compound binds to and results in decreased activity of HTR2C protein (PMID 11605085, 11806866, 12377394)

Compound: 6-chloro-5-methyl-1-((2-(2-methylpyrid-3-yloxy)pyrid-5-yl)carbamoyl)indoline (MeSH C107820)
